PAK2
Organism: Homo sapiens
Modification: phosphorylation
Protein name: Serine/threonine-protein kinase PAK 2

Substrates and sites (the sources may list a subunit or partner of the modifying enzyme):
ABL1: Ser618 [PhosphoSite, SIGNOR, dbPTM; PMID 18161990]; Ser619 [PhosphoSite, SIGNOR, dbPTM; PMID 18161990]; Ser637 [HPRD, KEA, PhosphoSite; PMID 18161990]; Ser638 [KEA, PhosphoSite; PMID 18161990]
ARHGAP15: Ser4 [PhosphoSite]; Ser41 [PhosphoSite]; Ser43 [PhosphoSite]; Ser292 [PhosphoSite]
CALD1: Ser714 [PhosphoSite]; Ser744 [HPRD, PhosphoSite, phosphoELM]
CASP7: Ser30 [PhosphoSite, REACH, SIGNOR, Sparser; PMID 21555521, 24505617]; Thr173 [PhosphoSite, REACH, SIGNOR, Sparser; PMID 21555521, 24505617]; Ser239 [PhosphoSite, REACH, SIGNOR, Sparser; PMID 21555521, 24505617, 27889207]
EIF4G1: Ser895 [PhosphoSite]; Ser902 [PhosphoSite]
H4C14: Ser48 [PhosphoSite, REACH, Sparser, dbPTM; PMID 21724829, 21763476, 24459726, 25424540, 26885753, 28007610, 16807684, 17081983, 18669648, 19007248, 19690332]
HACE1: Ser385 [PhosphoSite]
JUN: Thr2 [PhosphoSite, SIGNOR; PMID 21177766]; Thr8 [PhosphoSite, SIGNOR, dbPTM; PMID 21177766]; Thr89 [PhosphoSite, SIGNOR, dbPTM; PMID 21177766]; Thr93 [PhosphoSite, RLIMS-P, SIGNOR, dbPTM, phosphoELM; PMID 21177766]; Thr286 [PhosphoSite, SIGNOR, dbPTM; PMID 21177766]
MAPK6: Ser189 [HPRD, PhosphoSite, Reactome, phosphoELM]
MKNK1: Ser39 [HPRD, KEA, PhosphoSite, SIGNOR; PMID 15234964]
MYC: Thr358 [KEA, NCI-PID, PhosphoSite, REACH; PMID 14749374, 29695509]; Ser373 [KEA, NCI-PID, PhosphoSite; PMID 14749374]; Thr400 [KEA, NCI-PID, PhosphoSite, RLIMS-P; PMID 14749374, 29695509]
MYL12A: Ser19 [SIGNOR; PMID 10047984]
MYL9: Ser20 [HPRD, KEA, PhosphoSite, phosphoELM; PMID 10047984, 10356987, 2526655, 89323116]
MYLK: Ser1208 [HPRD, KEA, Reactome, SIGNOR, phosphoELM; PMID 10748018]; Ser1760 [HPRD, KEA, PhosphoSite, SIGNOR, phosphoELM; PMID 10748018, 18088087, 2160950]
NF2: Ser435 [KEA; PMID 11719502, 11782491, 14981079, 15378014, 17081983]; Ser476 [KEA; PMID 11719502, 11782491, 14981079, 15378014, 17081983]; Ser477 [KEA; PMID 11719502, 11782491, 14981079, 15378014, 17081983]; Ser518 [HPRD, KEA, PhosphoSite, REACH, RLIMS-P, SIGNOR, Sparser, phosphoELM; PMID 11719502, 11782491, 14981079, 15378014, 17081983, 18071304, 20302846, 28007610]
PAK2: Ser19 [HPRD, KEA, PhosphoSite, Reactome, SIGNOR; PMID 10075701]; Ser20 [HPRD, KEA, PhosphoSite, RLIMS-P, Reactome, SIGNOR; PMID 10075701, 26412398]; Ser55 [HPRD, KEA, PhosphoSite, Reactome, SIGNOR; PMID 10075701]; Ser141 [HPRD, KEA, PhosphoSite, RLIMS-P, SIGNOR, phosphoELM; PMID 10075701, 16204230, 16964243, 18212344, 18669648, 18767875, 19413330, 19415658, 19651622, 19664994, 19664995, 20058876, 20068231, 20166139]; Ser192 [HPRD, KEA, PhosphoSite, Reactome, SIGNOR; PMID 10075701]; Ser197 [HPRD, KEA, PhosphoSite, Reactome, SIGNOR; PMID 10075701, 18212344, 20068231]; Thr402 [HPRD, KEA, PhosphoSite, RLIMS-P, Reactome, SIGNOR; PMID 16204230, 16837009, 20068231, 9786869, 10075701, 10880965, 12907671, 18176785, 20209159, 21098037, 9693111, 9836597]
PREX2: Ser1107 [PhosphoSite, SIGNOR; PMID 26438819]
PRL: Ser207 [KEA, PhosphoSite, SIGNOR, phosphoELM; PMID 11943200, 19555049]
PXN: Ser272 [PhosphoSite]; Ser274 [PhosphoSite]
RPS6: Ser235 [HPRD, KEA, PhosphoSite, SIGNOR, phosphoELM; PMID 17287340, 17322306, 18669648, 18767875, 15358595, 15471950, 16083285, 17081983, 1985906, 86287375]; Ser236 [HPRD, KEA, PhosphoSite, SIGNOR, phosphoELM; PMID 17287340, 17322306, 18669648, 18767875, 15358595, 15471950, 16083285, 17081983, 1985906, 92042229]; Ser240 [HPRD, KEA, PhosphoSite, SIGNOR, phosphoELM; PMID 17287340, 17322306, 18669648, 19007248, 16083285, 17081983, 1985906, 93179470]; Ser242 [HPRD, KEA, PhosphoSite, SIGNOR, phosphoELM; PMID 18669648, 1985906]
SMAD2: Ser417 [PhosphoSite, REACH, Sparser; PMID 22393057, 25332839, 31586040, 32210029]; Ser464 [PhosphoSite]; Ser465 [PhosphoSite]; Ser467 [PhosphoSite]
SORT1: Ser793 [PhosphoSite, SIGNOR; PMID 31767632]
SYN1: Ser9 [HPRD, KEA, PhosphoSite, SIGNOR; PMID 10571231, 12237306]
VIM: Ser26 [HPRD, KEA, PhosphoSite, SIGNOR, phosphoELM; PMID 11895474, 17287340, 20068231, 2500966]; Ser39 [HPRD, KEA, PhosphoSite, SIGNOR, phosphoELM; PMID 11895474, 17287340, 18669648, 18767875, 19007248, 19691289, 20058876, 20068231, 2500966, 12761892]; Ser51 [HPRD, KEA, PhosphoSite, phosphoELM; PMID 11895474, 18212344, 18669648, 19007248, 19664995, 19691289, 20068231, 12761892, 15713670]; Ser66 [HPRD, KEA, PhosphoSite, SIGNOR, phosphoELM; PMID 11895474, 18669648, 20068231]; Ser73 [HPRD, KEA, PhosphoSite, SIGNOR, phosphoELM; PMID 11895474, 18578522, 18669648, 19007248, 19651622, 20068231, 20166139, 11420699, 12458200, 14722118, 17081983]